Possible Homo sapiens genes, matched automatically to the figure's text: VEGFB, VEGFA, ADIPOQ, VEGFD, PGF, CXCL8, CCL2, IL6, PPARD, PPARG, VEGFC, VCAM1, FLT4, PPARA

Caption: The role of omental adipocytes in tumour development and metastasis.In omental adipocytes exposed to asbestos, MCP-1 secretion is increased and adiponectin secretion is reduced, resulting in an inflammatory reaction and mesothelial cell hyperplasia that induces the development of mesothelioma. Among adipokines from omental adipocytes, leptin, adiponectin, IL-8, IL-6, and MCP-1 induce tumour cell homing, survival, proliferation, migration, invasion, and chemo-resistance in metastatic tumour cells in the omentum. VEGF, VEGFR3, and CD106 enhance angiogenesis. Metastatic tumour cells in the omentum promote lipolysis, and the generated fatty acids are transferred to tumour cells and used in β-oxidation. Oleic acid activates the PI3K/AKT pathway and promotes cancer cell invasiveness. PUFAs activate PPARβ/δ in macrophages and polarizes them into tumour-associated macrophages. MCP-1, monocyte chemoattractant protein 1; IL, interleukin; VEGF, vascular endothelial growth factor; VEGFR, vascular endothelial growth factor receptor; PUFA, polyunsaturated fatty acid.
Paper: Roles of omental and bone marrow adipocytes in tumor biology. Yoon Jin Cha, et al. Adipocyte. 2019;8(1):304-317. PMC6768257, F1
Pathway figure: Roles of omental and bone marrow adipocytes in tumor biology.
